Organism: Homo sapiens

Regulation collected from pathway and interaction resources:
- EGR1 (Early growth response protein 1) regulates transcription of [this gene product] [TransmiR; PMID 20811575]
- NFKB1 (Nuclear factor NF-kappa-B p105 subunit) represses transcription of [this gene product] [TransmiR; PMID 24418602]

Target: hsa-miR-219
Identifier: MIMAT0000276